Causal activity model. Organism: Saccharomyces cerevisiae S288C.

1. DNA-directed DNA polymerase activity, enabled by POL3 [PMID 1678279, PMID 18635534]
   part of: double-strand break repair via nonhomologous end joining [PMID 18606574]

Gene products: POL3

Model: POL3 involved in NHEJ